SynGO synapse annotation of Bsn
GO-CAM causal activity model. Organism: Mus musculus.
Rationale: This publication provides evidence that Piccolo is involved in presynaptic vesicle clustering. In neuronal cultures of Piccolo knockout mice, with additional knockdown of Bassoon, there is a reduction in the in the number of vesicles per synaptic bouton (Figure 4G-H). There also appears to be a reduction of the number of docked vesicles (Figure 4L, N), but it unclear whether this is a direct effect, or caused indirectly by a reduction in vesicle clustering. Knockout of Piccolo alone had no effect on vesicle clustering or docking, suggesting that Piccolo and Bassoon may be redundant in this. The data presented in this paper should be considered with some caution. The genetic manipulation to delete Piccolo is a hypomorph, meaning that some Piccolo splice variants are still expressed (Waites et.al. 2011). In addition, due to the very large size of Piccolo, available techniques make it difficult to accurately measure Piccolo levels in cell lysates. Waites et.al. also shows that Piccolo regulates the assembly of presynaptic F-actin, which is in line with phenotype in vesicle clustering.. Experimental description: Mutant mice were generated by homologous recombination experiments with R1 embryonic stem cells and genotyped as described in SI Materials and Methods.
Gene products: Bsn

Annotated activities:
1. activity of Bsn [cell-based assay, electron microscopy, knockout: PMID 20332206]
   part of: synaptic vesicle clustering (occurs in cerebral cortex) [PMID 20332206]